(Z)-2-buten-1-ol (cpd23791) in ModelSEED biochemistry

formula C4H8O, charge 0, mass 72.0; SMILES C/C=C\CO; InChIKey WCASXYBKJHWFMY-IHWYPQMZSA-N

Synonyms: (Z)-but-2-enol; (cis)-2-buten-1-ol; (cis)-2-butenol; (cis)-2-butenyl alcohol; (cis)-but-2-enol; (cis)-crotyl alcohol

MetaCyc CPD-13230

Formed in:
- NADPH + H+ + (Z)-but-2-enal <=> NADP + (Z)-2-buten-1-ol (rxn22762, EC 1.1.1.-)
Consumed in:
- NADPH + H+ + (Z)-2-buten-1-ol => NADP + n-Butanol (rxn35738, EC 1.1.1.71)
- NADH + H+ + (Z)-2-buten-1-ol => NAD + n-Butanol (rxn35739, EC 1.1.1.71)
- NADPH + H+ + (Z)-2-buten-1-ol => NADP + 1-methyl-1-propanol (rxn35988, EC 1.1.1.71)
- NADH + H+ + (Z)-2-buten-1-ol => NAD + 1-methyl-1-propanol (rxn35989, EC 1.1.1.71)
- H2O + NADP + (Z)-2-buten-1-ol => NADPH + 2 H+ + Butyrate (rxn36390, EC 1.2.1.5)
- H2O + NAD + (Z)-2-buten-1-ol => NADH + 2 H+ + Butyrate (rxn36391, EC 1.2.1.5)